skeletal muscle hypertrophy is regulated via akt-mtor pathway
Signed pathway graph from BioCarta. Organism: Homo sapiens.

- GTP activates or gives rise to (+) EIF-2-beta/EIF-2-gamma/EIF-2-alpha; GDP
- EIF-2-beta/EIF-2-gamma/EIF-2-alpha activates or gives rise to (+) EIF-2-beta/EIF-2-gamma/EIF-2-alpha; GDP
- EIF-2-beta/EIF-2-gamma/EIF-2-alpha promotes (+) muscle development (process)
- IGF-1/IGF-1R is a complex of IGF1R, IGF1
- IGF-1/IGF-1R activates or gives rise to (+) PI3K
- PI3K activates or gives rise to (+) PIP3
- INPPL1 activates or gives rise to (+) AKT1
- PTEN activates or gives rise to (+) PIP2
- Rapamycin activates or gives rise to (+) FRAP1
- FRAP1 activates or gives rise to (+) RPS6KB1; PPP2R5D
- PPP2R5D activates or gives rise to (+) EIF4EBP1
- RPS6KB1 activates or gives rise to (+) RPS6
- RPS6 promotes (+) muscle development (process)
- EIF4E is released or formed from FRAP1, EIF-4E/EIF4EBP
- EIF-4F is a complex of MKNK1, EIF4A1, EIF4G1, EIF4E
- PABP/EIF-4F is a complex of PABPC1, EIF-4F
- 48S/S6 is a complex of PABP/EIF-4F, 43S Ribosome
- 48S/S6 promotes (+) muscle development (process)
- EIF-4E/EIF4EBP is a complex of EIF4E, EIF4EBP1
- EIF4EBP1 is released or formed from EIF-4E/EIF4EBP
- PDK2 activates or gives rise to (+) PDK2; PDPK1; AKT1
- AKT1 activates or gives rise to (+) FRAP1; GSK3B
- GSK3B activates or gives rise to (+) EIF2B5
- EIF2B5 activates or gives rise to (+) GDP
- PDPK1 activates or gives rise to (+) PDK2; AKT1
- PIP3 activates or gives rise to (+) PDPK1; PIP2
- PIP2 activates or gives rise to (+) PIP3

Genes (19): AKT1, EIF2B5, EIF4A1, EIF4E, EIF4EBP1, EIF4G1, GSK3B, IGF1, IGF1R, INPPL1, MKNK1, MTOR, PABPC1, PDK2, PDPK1, PPP2R5D, PTEN, RPS6, RPS6KB1